Candidate Homo sapiens genes, from OCR of the figure and alias matching: SRC, CDK5, CDC42, APP

Caption: Top: the 5-HT4 receptor engages Erk1,2 signaling in neurons through a Gs- and β-arrestin-independent mechanism that requires activation of the non-receptor tyrosine kinase Src. In the intestinal epithelial Caco-2 cell line, 5-HT4 receptor-mediated Src activation leads to phospholipase C (PLC)/Ca2+-calmodulin-dependent inhibition of the Na+/H+ exchanger. *Constitutively active receptors. Bottom left: the 5-HT2C receptor engages Erk1,2 signaling in neurons through a G-protein-independent, β-arrestin-dependent mechanism that requires physical association of calmodulin with the receptor’s C-terminal domain. Bottom, middle: the 5-HT6 receptor activates the cyclin-dependent kinase 5 (Cdk5)–Cdc42 signaling pathway in an agonist-independent manner through a reciprocal interplay between the receptor and associated Cdk5, by which Cdk5 bound to the receptor C-terminal domain phosphorylates the receptor on Ser350, a necessary step in Cdk5-dependent activation of Cdc42. Bottom, right: the 5-HT7 receptor binds to and activates Cdk5 signaling, a process leading to Tau hyperphosphorylation. APP, amyloid precursor protein.
Paper: Novel and atypical pathways for serotonin signaling. Joël Bockaert, et al. Fac Rev. 2021;10:52. PMC8204760, F3
Pathway figure: Non-G-protein signaling at 5-HT receptors
